# AraC family transcriptional regulator, carnitine catabolism transcriptional activator
KEGG ortholog K17736
Symbol: cdhR

[Functional classification]
KEGG Orthology (KO) > Brite Hierarchies > Protein families: genetic information processing > Transcription factors
Transcription factors > Prokaryotic type > Helix-turn-helix > AraC family

[Genes in model organisms]
Pseudomonas aeruginosa PAO1: cdhR

[Cross-references]
COG: COG4977

[References]
Wargo MJ and Hogan DA. Identification of genes required for Pseudomonas aeruginosa carnitine catabolism. Microbiology 155:2411-9 (2009) PMID:19406895
